Curated chemical-gene interactions, Comparative Toxicogenomics Database
Organism: Danio rerio

The compound results in increased expression of mRNA:
- mbpa (PMID 27462272)

Interactions in context:
- SLCO1D1 protein binds to and results in increased transport of the compound (PMID 25088042)

Compound: Gemfibrozil (MeSH D015248)
